Increased Cholinergic Signaling leads to Cognitive function, decreased
Key event relationship 2412, AOP-Wiki
Upstream event: Increased Cholinergic Signaling
Downstream event: Cognitive function, decreased

Part of:
- Organo-Phosphate Chemicals induced inhibition of AChE  leading to impaired cognitive function (AOP 405)

Description:
Acetylcholine signaling underlies the specific aspect of cognitive function including learning and memory, simultaneously acetylcholine is regulated by disperse group of cholinergic neurons (Luchicchi A et al., 2014). Cholinergic signaling refers to the activation of receptors bound with acetylcholine and here receptors defines as acetylcholine or cholinergic receptors which classify into Muscarinic and Nicotinic receptors (https://aopwiki.org/events/39). Precious work documented that Acetylcholine (Ach) released from cholinergic input of basal forebrain play important role in supporting neurocognitive function (Berman JA et al., 2007). The loss of basal forebrain cholinergic neuron is directly linked to decrease in Ach release in hippocampus and cortex areas and to Alzheimer related cognitive dysfunction (Bekdash, R.A et al., 2021; Ballinger EC et al., 2016). Thus cholinergic signaling is a key player in mediating cognitive performance. Simultaneously previous worked showed that failure of cholinergic circuit of basal forebrain is accountable for cognitive impairment. Cholinergic signaling from medial septal (MS) and diagonal band (DB) to the hippocampus is certainly important for formation of spatial memories. (Ballinger EC et al., 2016). Thus the role of cholinergic signaling in cognitive function is preserve. Prior work has also shown that stimulation of cholinergic neurons in the MS controlled via cholinergic basal forebrain - hippocampal projection and cholinergic to GABAergic basal forebrain to hippocampal pathway (Ballinger EC et al., 2016). Thus this two pathways worked synergistically to maximize hippocampal-firing (Dannenberg et al., 2015).

Weight of evidence:
The weight of evidence supporting the relationship between decrease cognitive functions is induced by increased cholinergic signaling is moderate.

Biological plausibility:
Cholinergic signaling is determined by the capacity of Ach to bind to respective Ach receptors on target neurons to modulate their excitability (Bekdash, R.A et al., 2021). Previous study tested the hypothesis that failures of cholinergic circuitry of the basal forebrain are responsible for the cognitive impairments associated with neurodegenerative disorders (Ballinger EC et al., 2016; Bartus et al., 1982). Study have further connect alterations in cholinergic signaling in disorders of attention and cognitive control (Ballinger EC et al., 2016; Higley and Picciotto, 2014).

Empirical evidence:
Ach is formed from choline and Acetyl-CoA upon released at synapses, Ach binds to nicotinic or muscarinic receptors on postsynaptic neurons to control cholinergic signaling in various regions of brain (Bekdash, R.A et al., 2021). Cholinergic neurons are extensively dispersed in brain regions that play important task in cognitive functions and normal cholinergic signaling related to learning and memory (Bekdash, R.A et al., 2021). Most of the brain regions that are innervate by cholinergic neurons play important part in learning, memory and cognitive functions (Woolf, N.J et al., 2011). Several studies demonstrated the contribution of Ach in cognitive functions like learning and memory, attention and thinking abilities (Picciotto, M.R et al., 2012, Hasselmo, M.E et al., 2011). Loss of Cholinergic neuron from the forebrain causes cognitive deficits associated with Parkinson’s and Alzheimer’s disease (Ahmed NY et al., 2019).

Uncertainties and inconsistencies:
Many experimental studies have recommended that cholinergic neurotransmission dysfunction in the cerebral hippocampus and cortex plays an important role in cognitive impairment [R. Schliebs and T. Arendt et al., 2006].

Taxonomic applicability:
In vertebrates, ACh is released during neurotransmission via cholinergic neurons, are found in the brain and spinal cord, including the basal forebrain. Brain cholinergic systems regulate vital cognitive processes including learning, memory (Rima, M et al., 2020). In human: Patients experiencing cholinergic poisoning constricted or pinpointed pupils are commonly reported in clinical cohort studies casing organophosphate exposure (https://aopwiki.org/events/39, Wadia, 1974, Peter, 2014).
In embryonic fish and frogs: Spontaneous movements in developing fish and frog embryos are demarcated as flexing or side-to-side motion of the trunk or tail and free-swimming activity. The number of movements per minute was recorded by embryonic study under a dissection microscope. In zebrafish embryos spontaneous motion were observed at 1 day post fertilization and in Xenopus at 2 day post fertilization (https://aopwiki.org/events/39, Watson, 2014).

References:
Ahmed NY, Knowles R, Dehorter N. New Insights Into Cholinergic Neuron Diversity. Front Mol Neurosci. 2019 Aug 27;12:204. doi: 10.3389/fnmol.2019.00204. PMID: 31551706; PMCID: PMC6736589.
Ballinger EC, Ananth M, Talmage DA, Role LW. Basal Forebrain Cholinergic Circuits and Signaling in Cognition and Cognitive Decline. Neuron. 2016 Sep 21;91(6):1199-1218. doi: 10.1016/j.neuron.2016.09.006. PMID: 27657448; PMCID: PMC5036520.
Ballinger EC, Ananth M, Talmage DA, Role LW. Basal Forebrain Cholinergic Circuits and Signaling in Cognition and Cognitive Decline. Neuron. 2016 Sep 21;91(6):1199-1218. doi: 10.1016/j.neuron.2016.09.006. PMID: 27657448; PMCID: PMC5036520.
Bartus RT, Dean RL 3rd, Beer B, Lippa AS. The cholinergic hypothesis of geriatric memory dysfunction. Science. 1982; 217:408–414. [PubMed: 7046051].
Bekdash, R.A. The Cholinergic System, the Adrenergic System and the Neuropathology of Alzheimer’s Disease. Int. J. Mol. Sci. 2021, 22, 1273. https://doi.org/10.3390/ijms22031273
Berman JA, Talmage DA, Role LW. Cholinergic circuits and signaling in the pathophysiology of schizophrenia. Int Rev Neurobiol. 2007;78:193-223. doi:10.1016/S0074-7742(06)78007-2
Dannenberg H, Pabst M, Braganza O, Schoch S, Niediek J, Bayraktar M, Mormann F, Beck H. Synergy of direct and indirect cholinergic septo-hippocampal pathways coordinates firing in hippocampal networks. J Neurosci. 2015 Jun 3;35(22):8394-410. doi: 10.1523/JNEUROSCI.4460-14.2015
Hasselmo, M.E.; Sarter, M. Modes and Models of Forebrain Cholinergic Neuromodulation of Cognition. Neuropsychopharmacology2011, 36, 52–73. [CrossRef]
Hayes, W.J.; Jr, & Laws, E.R.; Jr (1991). Organic Phosphorous Pesticides: In Handbook of Pesticide Toxicology. Vol. 3. Acad. Press,1-1189 San Diego, New York, Boston, London, Sydney, Tokyo, Toronto. ISBN-10: 0123341604.
Higley MJ, Picciotto MR. Neuromodulation by acetylcholine: examples from schizophrenia and depression. Curr Opin Neurobiol. 2014; 29:88–95. [PubMed: 24983212]
Luchicchi A, Bloem B, Viaña JNM, Mansvelder HD, Role LW. Illuminating the role of cholinergic signaling in circuits of attention and emotionally salient behaviors. Frontiers in Synaptic Neuroscience. 2014;6(24).
Peter, John Victor, Thomas Sudarsan, and John Moran. 2014. “Clinical Features of Organophosphate Poisoning: A Review of Different Classification Systems and Approaches.” Indian Journal of Critical Care Medicine 18 (11): 735–45. https://doi.org/10.4103/0972-5229.144017.
Picciotto, M.R.; Higley, M.J.; Mineur, Y.S. Acetylcholine as a Neuromodulator: Cholinergic Signaling Shapes Nervous System Function and Behavior. Neuron 2012, 76, 116–129. [CrossRef]
R. Schliebs and T. Arendt, “The significance of the cholinergic system in the brain during aging and in Alzheimer’s disease,” Journal of Neural Transmission, vol. 113, no. 11, pp. 1625–1644, 2006.
Rima, M., Lattouf, Y., Abi Younes, M. et al. Dynamic regulation of the cholinergic system in the spinal central nervous system. Sci Rep 10, 15338 (2020). https://doi.org/10.1038/s41598-020-72524-3
Wadia RS, Sadagopan C, Amin RB, Sardesai HV. Neurological manifestations of organophosphorous insecticide poisoning. J Neurol Neurosurg Psychiatry. 1974 Jul;37(7):841-7.
Watson, Fiona L., Hayden Schmidt, Zackery K. Turman, Natalie Hole, Hena Garcia, Jonathan Gregg, Joseph Tilghman, and Erica A. Fradinger. 2014. “Organophosphate Pesticides Induce Morphological Abnormalities and Decrease Locomotor Activity and Heart Rate in Danio Rerio and Xenopus Laevis.” Environmental Toxicology and Chemistry 33 (6): 1337–45. https://doi.org/10.1002/etc.2559.
Wayne R. Snodgrass, Chapter 60 - Diagnosis and Treatment of Poisoning Due to Pesticides,Editor(s): Robert Krieger, Hayes' Handbook of Pesticide Toxicology (Third Edition), Academic Press, 2010, Pages 1295-1311, ISBN 9780123743671,
Woolf, N.J.; Butcher, L.L. Cholinergic Systems Mediate Action from Movement to Higher Consciousness. Behav. Brain Res. 2011,221, 488–498.